Egr-1: new conductor for the tissue repair orchestra directs harmony (regeneration) or cacophony (fibrosis)
Egr-1: new conductor for the tissue repair orchestra directs harmony (regeneration) or cacophony (fibrosis). Swati Bhattacharyya, et al. J Pathol. ;229(2):286-297. PMC3965177, F3

In fibroblasts, TGF-ß binding to its receptors causes Smad2/3 activation, recruitment of transcriptional coactivator p300 and enhanced collagen gene transcription. However, TGF-ß also activates a non-Smad pathway via c-Abl, which stimulates Egr-1. Egr-1 in turn induces p300 which catalyzes histone acetylation and chromatin unwinding, facilitating collagen transcription.

Candidate Homo sapiens genes, from OCR of the figure and alias matching: SMAD5, SMAD1, SMAD2, ABL1, TGFB2, SMAD7, SMAD4, TGFB3, SMAD3, SMAD6, EP300, TGFB1, SMAD9, EGR1
